Reaction: 4-Methylumbelliferyl-alpha-L-iduronide + H2O = alpha-L-iduronic acid + 4-methylumbelliferone
Not balanced or not checked.
Compounds:
- 4-Methylumbelliferyl-alpha-L-iduronide (MNXM166434; sabiorkM:22791)
- H2O (WATER; mnx:WATER), H2O, charge 0, SMILES [H]O[H]
- alpha-L-iduronic acid (MNXM3634; chebi:43394), C6H10O7, charge 0, SMILES O=C(O)[C@@H]1O[C@@H](O)[C@H](O)[C@@H](O)[C@@H]1O
- 4-methylumbelliferone (MNXM3866; chebi:17224), C10H8O3, charge 0, SMILES CC1=CC(=O)OC2=C1C=CC(O)=C2

The same reaction in each source database:
- SABIO-RK: H2O + 4-Methylumbelliferyl-alpha-L-iduronide = 4-Methylumbelliferone + alpha-L-Iduronic acid

Names: L-iduronidase
EC numbers: 3.2.1.76 (L-iduronidase)
Source identifiers: SABIO-RK 8178
MetaNetX MNXR133742
